# Butane
KEGG compound C21390
Also called: Butan

[Properties]
- Formula: C4H10
- Exact mass: 58.0783
- Mol weight: 58.12

[Reactions]
- Butane + NADH + H+ + Oxygen <=> 1-Butanol + NAD+ + H2O (R11448, EC 1.14.13.230)

[Pathways]
- Butanoate metabolism (map00650)
- Metabolic pathways (map01100)
- Microbial metabolism in diverse environments (map01120)
- Degradation of aromatic compounds (map01220)

[Comment]
- Same as: D03186

[Cross-references]
- CAS: 106-97-8
- PubChem: 328082933
- PDB-CCD: NBU[PDBj]
